Organism: Pseudomonas syringae pv. tomato str. DC3000
Source: RegPrecise 3
Regulator type: RNA regulatory element
Size: 2 genes in 1 operons
Method: comparative genomics reconstruction; positions are relative to the first gene's start codon

Regulated operons:
Operon ucaA-ucaB
  Element: GCAACGGACGACCGT... at -92 (score 41)
  ucaA (PSPTO4243): Urea carboxylase (EC 6.3.4.6) # [Carbamoyl-phosphate synthase large chain (EC 6.3.5.5), ATP binding domain/Biotin carboxylase (EC 6.3.4.14)/Allophanate hydrolase 2 subunit 2 (EC 3.5.1.54)/Allophanate hydrolase 2 subunit 1 (EC 3.5.1.54)/Biotin carboxyl ...
  ucaB (PSPTO4244): Allophanate hydrolase (EC 3.5.1.54)

Regulon: mini-ykkC regulon
Biological process: Multidrug resistance
Regulator family: RF01068
Regulog: mini-ykkC - Pseudomonadaceae
